Relations of Homo sapiens RPL23AP45 in Comparative Toxicogenomics Database, through Pathway Commons

RPL23AP45 is affected by temozolomide [PMID 31758290].